Cysteine Metabolism in an organism that the file does not name
Subsystem of Published model iAN840m, a genome-scale metabolic model of an organism that the file does not name. It holds 5 reactions and 9 genes.
The model file names no subsystems; reactions are grouped by the subsystem or pathway that their identifiers have in BiGG, VMH, KEGG or MetaCyc, so a group may be only a fragment of its pathway.

reaction | equation | compartment | EC | gene rule | PMID
Sulfate_adenyltransferase | ATP_C10H12N5O13P3 + GTP_C10H12N5O14P3 + H2O_H2O + Sulfate_O4S => Adenosine 5 phosphosulfate + GDP_C10H12N5O11P2 + Phosphate_HO4P + Diphosphate_HO7P2 | cytosol | 2.7.7.4 | cysN | -
adenylyl sulfate kinase | Adenosine 5 phosphosulfate + ATP_C10H12N5O13P3 => ADP_C10H12N5O10P2 + H_H + 3 Phosphoadenylyl sulfate | cytosol | 2.7.1.25 | cysC | -
sulfite reductase (NADPH2) | 3 H2O_H2O + Hydrogen sulfide + 3 NADP+ <=> 5 H_H + 3 Nicotinamide adenine dinucleotide phosphate reduced + Sulfite_O3S | cytosol | 1.8.1.2 | cysI and cysJ | -
serine O acetyltransferase | Acetyl CoA + L Serine <=> O Acetyl L serine + CoA | cytosol | 2.3.1.30 | cysE | -
cysteine_synthase | O Acetyl L serine + Hydrogen sulfide => Acetate_C2H3O2 + L Cysteine + H_H | cytosol | 2.5.1.47, 2.5.1.65 | cysK1 or cysK2 or cysM or cysM2 | -

Genes: cysC, cysK1, cysK2, cysM, cysM2, cysN, cysE, cysI, cysJ